Spermidine biosynthesis in Caldanaerobacter subterraneus subsp. tengcongensis (strain DSM 15242 / JCM 11007 / NBRC 100824 / MB4) (Thermoanaerobacter tengcongensis)

Class: Amine and polyamine biosynthesis

Sub-pathway: spermidine from putrescine
Step 1 of 1: Polyamine aminopropyltransferase 1, gene speE1 (TTE1334), UniProt Q8RA94, EC 2.5.1.16
  S-adenosyl 3-(methylsulfanyl)propylamine + putrescine = S-methyl-5'-thioadenosine + spermidine + H(+) [RHEA:12721]
  Location: Cytoplasm
  Evidence for the pathway: by sequence model
Step 1 of 1: Polyamine aminopropyltransferase 2, gene speE2 (TTE1748), UniProt Q8R977, EC 2.5.1.16
  S-adenosyl 3-(methylsulfanyl)propylamine + putrescine = S-methyl-5'-thioadenosine + spermidine + H(+) [RHEA:12721]
  Location: Cytoplasm
  Evidence for the pathway: by sequence model
